UGCG: innate immunity interactions
Curated in InnateDB. Organism: Homo sapiens.

- STAT5B interacts with UGCG (physical association; UGCG dna). chromatin immunoprecipitation array, CD4-positive, alpha-beta T cell, peripheral blood, PMID 24497979